Swimming behavior enabled by hpdl Drer
GO-CAM causal activity model. Organism: Danio rerio.
Gene products: hpdl

Activities:
1. activity of hpdl [mutant phenotype: PMID 40719007]
   is causally upstream of or within reactive oxygen species metabolic process [mutant phenotype: PMID 40719007]
2. activity of hpdl [mutant phenotype: PMID 40719007]
   is causally upstream of or within apoptotic process [mutant phenotype: PMID 40719007]
3. activity of hpdl [mutant phenotype: PMID 40719007]
   is causally upstream of or within regulation of locomotion [mutant phenotype: PMID 40719007]
4. activity of hpdl [mutant phenotype: PMID 40719007]
   is causally upstream of or within swimming behavior [mutant phenotype: PMID 40719007]